A compound

Properties:
- Formula: C22H27ClO8
- Exact mass: 454.1394
- Mol weight: 454.90

Classification:
- Phytochemical compounds > Terpenoids > Sesquiterpenoids (C15) > Guaianolide

Name of this compound: Eupachlorin acetate
KEGG compound C09417

Cross-references:
- CAS: 20501-52-4
- PubChem: 11608
- KNApSAcK: C00003264
- NIKKAJI: J1.605.842D
